glycosylphosphatidylinositol phospholipase D
KEGG ortholog K01127
Symbol: GPLD1
EC: 3.1.4.50

[Reactions catalysed]
- G00144 + H2O <=> 6-(alpha-D-glucosaminyl)-1D-myo-inositol + Phosphatidate (R06623)

[Pathways]
- Glycosylphosphatidylinositol (GPI)-anchor biosynthesis (map00563)
- Metabolic pathways (map01100)

[Functional classification]
- Enzymes > 3. Hydrolases > 3.1  Acting on ester bonds > 3.1.4  Phosphoric-diester hydrolases > 3.1.4.50  glycosylphosphatidylinositol phospholipase D

[Genes in model organisms]
- Homo sapiens (human): GPLD1
- Mus musculus (house mouse): Gpld1
- Saccharomyces cerevisiae (budding yeast): YJL132W
- Rattus norvegicus (rat): Gpld1

[Cross-references]
- GO: 0004621

[References]
- Schofield JN and Rademacher TW. Structure and expression of the human glycosylphosphatidylinositol phospholipase D1 (GPLD1) gene. Biochim Biophys Acta 1494:189-94 (2000) doi:10.1016/S0167-4781(00)00194-9
- Low MG and Prasad AR. A phospholipase D specific for the phosphatidylinositol anchor of cell-surface proteins is abundant in plasma. Proc Natl Acad Sci U S A 85:980-4 (1988) PMID:3422494
